# guanine nucleotide-binding protein subunit alpha, other
KEGG ortholog K04640
Symbol: GNA

## Genes in model organisms
Drosophila melanogaster (fruit fly): Galphaf
Caenorhabditis elegans (nematode): odr-3, gpa-10, gpa-5
Saccharomyces cerevisiae (budding yeast): GPA1
Schizosaccharomyces pombe (fission yeast): gpa1
